A drug

Properties
- Formula: C18H21NO4
- Exact mass: 315.1471
- Mol weight: 315.36

Efficacy
- Analgesic (narcotic), Opioid receptor agonist

Targets
- OPRM1
- OPRK1
- OPRD1

Pathways of the targets
- Neuroactive ligand-receptor interaction (hsa04080)

Metabolism
- Enzyme: CYP3A4; CYP2D6

Class
- Neuropsychiatric agent
- DG01564  Opioid receptor agonist
- Analgesic
- DG01984  Opioid analgesics
- Metabolizing enzyme substrate
- DG01644  CYP2D6 substrate
- DG01633  CYP3A/CYP3A4 substrate
- DG02913  CYP3A4 substrate

The drug described above: Oxycodone (USAN/INN)
KEGG drug D05312

Classification
- Anatomical Therapeutic Chemical (ATC) classification > N NERVOUS SYSTEM > N02 ANALGESICS > N02A OPIOIDS > N02AA Natural opium alkaloids > N02AA05 Oxycodone
- USP drug classification > Analgesics > Opioid Analgesics, Long-acting > Oxycodone
- Drug groups > Neuropsychiatric agent > DG01564  Opioid receptor agonist > DG00813  Oxycodone
- Drug groups > Analgesic > DG01984  Opioid analgesics > DG00813  Oxycodone
- Drug groups > Metabolizing enzyme substrate > DG01644  CYP2D6 substrate > DG00813  Oxycodone
- Drug groups > Metabolizing enzyme substrate > DG01633  CYP3A/CYP3A4 substrate > DG02913  CYP3A4 substrate > DG00813  Oxycodone
- Target-based classification of drugs > G Protein-coupled receptors > Rhodopsin family > Opioid > OPRM1
- Target-based classification of drugs > G Protein-coupled receptors > Rhodopsin family > Opioid > OPRK1
- Target-based classification of drugs > G Protein-coupled receptors > Rhodopsin family > Opioid > OPRD1
- Drug metabolizing enzymes and transporters [br08309.html] > Drug metabolizing enzymes
- Narcotics and psychotropics in Japan [br08308.html] > Narcotics by Control Act Article 2 Table 1 (76 substances)

Comment
- Opium alkaloid
- Same as: C08018
- ATC code: N02AA05
- Chemical structure group: DG00813
- Product (DG00813): D05312<US> D00847<US> D05462<JP>

Cross-references
- CAS: 76-42-6
- PubChem: 47207011
- PDB-CCD: OOX[PDBj]
- LigandBox: D05312
- NIKKAJI: J9.316E
